Target: SPRY2
Organism: Homo sapiens
Identifier: O43597
Protein name: Protein sprouty homolog 2

Regulation collected from pathway and interaction resources:
- MAPK3 (Mitogen-activated protein kinase 3) acts on SPRY2 [ACSN; PMID 10601235, 11431469, 11940578, 12040186, 12697810, 12738796, 12792650, 15173823, 15187187, 15547943, 16039586, 16227978, 17052211, 17255949, 18039929, 18775330, 19091303, 19541618, 19565474, 20080742]
- SRC (Proto-oncogene tyrosine-protein kinase Src) activates (majority of sources) or inhibits SPRY2 [BEL-Large-Corpus, NCI-PID, PhosphoSite, Reactome, SIGNOR, Sparser, Wang, iPTMnet, phosphoELM; PMID 12593795, 12815057, 15564375, 15637081, 16000370, 18678649, 18683950, 15212693, 16893902, 19182515]
- MKNK1 (MAP kinase-interacting serine/threonine-protein kinase 1) inhibits (majority of sources) or activates SPRY2 [PhosphoSite, REACH, RLIMS-P, Reactome, SIGNOR, Wang, iPTMnet; PMID 16479008, 19690147, 19864419, 32340135]
- DYRK1A (Dual specificity tyrosine-phosphorylation-regulated kinase 1A) inhibits SPRY2 [PhosphoSite, REACH, SIGNOR, Sparser, iPTMnet, phosphoELM; PMID 18678649, 20804972, 27308401]
- FGFR3 (Fibroblast growth factor receptor 3) acts on SPRY2 [Sparser, Wang; PMID 22045636]
- NEDD4 (E3 ubiquitin-protein ligase NEDD4) inhibits SPRY2 [SIGNOR; PMID 19864419]
- PTPN11 (Tyrosine-protein phosphatase non-receptor type 11) acts on SPRY2 [DEPOD, HPRD; PMID 15031289]
- RAF1 (RAF proto-oncogene serine/threonine-protein kinase) acts on SPRY2 [HPRD, InnateDB, PhosphoPoint; PMID 12717443]
- Signalling regulators without a cited paper, each activates SPRY2: FGF1 [Wang]
- Signalling regulators without a cited paper, each acts on SPRY2: MKNK2 [PhosphoSite, iPTMnet]
- CREB1 (Cyclic AMP-responsive element-binding protein 1) induces transcription of SPRY2 [ExTRI, NTNU.Curated, RegNetwork, TRED, TRRUST, DoRothEA confidence A; PMID 14644509, 17599098]
- SP1 (Transcription factor Sp1) induces transcription of SPRY2 [ExTRI, NTNU.Curated, RegNetwork, TRED, TRRUST, DoRothEA confidence A; PMID 14644509, 17599098]
- AR (Androgen receptor) regulates transcription of SPRY2 [HTRIdb; PMID 20610535]
- ETS1 (Protein C-ets-1) induces transcription of SPRY2 [PAZAR, RegNetwork, TRED, TRRUST, DoRothEA confidence A; PMID 14644509]
- FOXO1 (Forkhead box protein O1) induces transcription of SPRY2 [TFactS; PMID 17254969]
- HIF1A (Hypoxia-inducible factor 1-alpha) represses transcription of SPRY2 [Pavlidis2021; PMID 28196140]
- TFAP2A (Transcription factor AP-2-alpha) induces transcription of SPRY2 [RegNetwork, TRED, TRRUST, DoRothEA confidence A; PMID 14644509]
- Transcription factors without a cited paper, each regulates transcription of SPRY2: FOXO4 [TFe, DoRothEA confidence A]
- hsa-miR-21 targets the mRNA of SPRY2 [miR2Disease, miRTarBase, ncRDeathDB; PMID 18508928, 21278789, 23239100, 25728247, 33116513, 34786052, 20560046]
- hsa-miR-27a targets the mRNA of SPRY2 [miRTarBase; PMID 20638779, 23649631, 23650389, 33638619]
- hsa-miR-21* targets the mRNA of SPRY2 [ncRDeathDB; PMID 20560046]
- hsa-miR-23a-3p targets the mRNA of SPRY2 [miRTarBase; PMID 23649631]
- hsa-miR-24-2* targets the mRNA of SPRY2 [miRTarBase; PMID 23649631]
- Small molecules without a cited paper, each acts on SPRY2: 60953 [CancerDrugsDB]
- Phosphorylation at Tyr55 by SRC [BEL-Large-Corpus, KEA, NCI-PID, PhosphoSite, Reactome, SIGNOR, Sparser, phosphoELM; PMID 12593795, 12815057, 15564375, 15637081, 16000370, 15212693, 16893902, 19182515]
- Phosphorylation at Thr75 by DYRK1A [KEA, PhosphoSite, REACH, SIGNOR, Sparser, phosphoELM; PMID 18678649, 27308401]
- Phosphorylation at Ser112 by MKNK1 [PhosphoSite, Reactome, SIGNOR; PMID 19864419]; MKNK2 [PhosphoSite]
- Phosphorylation at Ser121 by MKNK1 [PhosphoSite, REACH, RLIMS-P, Reactome, SIGNOR; PMID 16479008, 19864419, 32340135]; MKNK2 [PhosphoSite]
- Binding partners, no direction known: ADAMTSL4 [HPRD, SPIKE; PMID 16189514]; CBLC [CancerCellMap, HPRD, NetPath, SPIKE; PMID 12234920, 16189514]; GPRIN2 [HPRD, SPIKE; PMID 16189514]; KRTAP4-12 [HPRD, IntAct, SPIKE; PMID 16189514, 25416956, 16713569]; PLSCR1 [HPRD, SPIKE; PMID 16189514, 16713569]; PRKAB2 [HuRI, IntAct; PMID 24722188, 25416956]; SH3KBP1 [HINT, HuRI, SPIKE; PMID 15962011]; TRAF2 [HPRD, SPIKE; PMID 16189514, 16713569]; TRIM51 [HPRD, SPIKE; PMID 16189514]; UBASH3A [HuRI, IntAct; PMID 21516116, 25416956]; ZDHHC17 [HINT, IntAct, Lit-BM-17; PMID 33961781, 25416956, 24705354, 26186194]

Intercellular roles and location: intracellular, transmembrane
NetPath pathways: Epidermal growth factor receptor (EGFR); Fibroblast growth factor-1 (FGF1)